# TDRD1 (tudor domain containing 1)

Organism: Homo sapiens
Source: CollecTRI2
Regulator class: candidate transcription cofactor
Content: signed links from curated resources and from text mining of abstracts (ExTRI2); counts in brackets are statements of an increase or a decrease

Activated targets (2):
- ITGA6 (integrin subunit alpha 6): ExTRI2; PMID 35790000
- ITGB1 (integrin subunit beta 1): ExTRI2; PMID 35790000

Repressed targets (1):
- MAGEB4 (MAGE family member B4): ExTRI2; PMID 36317868

Targets with no sign in the literature, given a positive sign by the database's default rules (1):
- TINCR (TINCR ubiquitin domain containing): ExTRI2; PMID 30642630
